NANOG (Nanog homeobox)
Homo sapiens, CollecTRI

Content: signed transcription factor to target gene interactions collected from curated and text-mined resources

Activated targets (15):
- BMI1 (BMI1 proto-oncogene, polycomb ring finger): ExTRI, NTNU curated; PMID 23708658
- CXCR4 (C-X-C motif chemokine receptor 4): GEREDB; PMID 20578184
- DNMT1 (DNA methyltransferase 1): SIGNOR; PMID 22795133
- FGF4 (fibroblast growth factor 4): ExTRI, NTNU curated, TRRUST; PMID 22378194
- GDF3 (growth differentiation factor 3): ExTRI, NTNU curated, TRRUST; PMID 22963770
- KDR (kinase insert domain receptor): ExTRI, NTNU curated, TFactS, TRRUST; PMID 21119109
- KLF2 (KLF transcription factor 2): NTNU curated, TRRUST; PMID 22378194
- L1TD1 (LINE1 type transposase domain containing 1): TFactS, TRRUST; PMID 21559406, 22162396
- MTF2 (metal response element binding transcription factor 2): NTNU curated, TRRUST; PMID 22378194
- NR0B1 (nuclear receptor subfamily 0 group B member 1): TFactS; PMID 20937355
- POU5F1 (POU class 5 homeobox 1): ExTRI, NTNU curated, TRRUST; PMID 16790525, 22378194
- PTK2 (protein tyrosine kinase 2): ExTRI, NTNU curated; PMID 22493428, 22934707
- SOX1 (SRY-box transcription factor 1): NTNU curated, TRRUST; PMID 22378194
- YES1 (YES proto-oncogene 1, Src family tyrosine kinase): NTNU curated, TRRUST; PMID 22378194
- ZFP42 (ZFP42 zinc finger protein): ExTRI, GEREDB, NTNU curated; PMID 16714766, 20232320

Repressed targets (17):
- TOR1AIP2 (torsin 1A interacting protein 2): ExTRI, NTNU curated; PMID 22871540
- LXN (latexin): TRRUST; PMID 23364479
- FOXA2 (forkhead box A2): SIGNOR; PMID 22795133
- GATA2 (GATA binding protein 2): SIGNOR, TRRUST; PMID 15983365
- TOB1 (transducer of ERBB2, 1): ExTRI, NTNU curated; PMID 22378194
- CDK6 (cyclin dependent kinase 6): DoRothEA-A, ExTRI, HTRI, NTNU curated, TRRUST; PMID 17761754, 19139263, 22378194
- AFP (alpha fetoprotein): SIGNOR, TRRUST; PMID 15983365
- PAX6 (paired box 6): SIGNOR; PMID 22795133
- CDX2 (caudal type homeobox 2): SIGNOR, TRRUST; PMID 15983365
- AHR (aryl hydrocarbon receptor): ExTRI, NTNU curated; PMID 24316986
- CGB8 (chorionic gonadotropin subunit beta 8): SIGNOR, TRRUST; PMID 15983365
- GATA4 (GATA binding protein 4): GEREDB, SIGNOR, TRRUST; PMID 15983365, 16391521, 22795133
- LAMB1 (laminin subunit beta 1): SIGNOR, TRRUST; PMID 15983365
- CDC25A (cell division cycle 25A): DoRothEA-A, ExTRI, HTRI, NTNU curated, TRRUST; PMID 17761754, 19139263
- GATA6 (GATA binding protein 6): ExTRI, NTNU curated, SIGNOR, TRRUST; PMID 15983365, 17615266, 22795133
- SOX17 (SRY-box transcription factor 17): SIGNOR; PMID 22795133
- CGA (glycoprotein hormones, alpha polypeptide): SIGNOR, TRRUST; PMID 15983365

Targets with no sign in the literature, counted as activated by default (29):
- ATF3 (activating transcription factor 3): NTNU curated; PMID 22378194
- DPPA4 (developmental pluripotency associated 4): ExTRI, NTNU curated; PMID 16846370
- CCNE1 (cyclin E1): NTNU curated; PMID 22378194
- CRIPTO (cripto, EGF-CFC family member): ExTRI, GEREDB, NTNU curated; PMID 16846370, 20549704
- LYN (LYN proto-oncogene, Src family tyrosine kinase): NTNU curated; PMID 22378194
- JDP2 (Jun dimerization protein 2): NTNU curated; PMID 22378194
- E2F1 (E2F transcription factor 1): NTNU curated; PMID 22378194
- NANOG (Nanog homeobox): ExTRI, NTNU curated, SIGNOR; PMID 16840789, 21915945
- BCL6 (BCL6 transcription repressor): NTNU curated; PMID 22378194
- CCND3 (cyclin D3): NTNU curated; PMID 22378194
- CDK1 (cyclin dependent kinase 1): NTNU curated; PMID 22378194
- NODAL (nodal growth differentiation factor): TRRUST; PMID 23474366
- EPCAM (epithelial cell adhesion molecule): ExTRI, NTNU curated; PMID 20064925
- HES1 (hes family bHLH transcription factor 1): ExTRI, NTNU curated; PMID 17611704
- RLIM (ring finger protein, LIM domain interacting): NTNU curated; PMID 21544581
- MIR21 (microRNA 21): ExTRI; PMID 21685938
- ZNF143 (zinc finger protein 143): NTNU curated; PMID 22378194
- HES3 (hes family bHLH transcription factor 3): ExTRI, NTNU curated; PMID 17611704
- ZIC3 (Zic family zinc finger 3): GEREDB; PMID 17267691
- SEMA6A (semaphorin 6A): TRRUST; PMID 17671748
- GJA1 (gap junction protein alpha 1): ExTRI, NTNU curated; PMID 16846370
- SMARCC1 (SWI/SNF related BAF chromatin remodeling complex subunit C1): NTNU curated; PMID 22378194
- CCND2 (cyclin D2): NTNU curated; PMID 22378194
- ESRRB (estrogen related receptor beta): ExTRI, GEREDB, NTNU curated; PMID 18662995
- CUL3 (cullin 3): NTNU curated; PMID 22378194
- TGFB1 (transforming growth factor beta 1): ExTRI, NTNU curated; PMID 24227785
- DKK1 (dickkopf Wnt signaling pathway inhibitor 1): ExTRI, NTNU curated, TRRUST; PMID 19148141
- MARCHF7 (membrane associated ring-CH-type finger 7): ExTRI; PMID 20962578
- CCND1 (cyclin D1): NTNU curated, TRRUST; PMID 22378194, 22381696
